Equation: urate + O2 + H2O = 5-hydroxyisourate + H2O2
Left side:
- urate [7,9-dihydro-1H-purine-2,6,8(3H)-trione]: CHEBI:17775; formula C5H4N4O3, charge 0; SMILES O=c1[nH]c(=O)c2[nH]c(=O)[nH]c2[nH]1
- O2 [dioxygen]: CHEBI:15379; formula O2, charge 0; SMILES O=O
- H2O [water]: CHEBI:15377; formula H2O, charge 0; SMILES O
Right side:
- 5-hydroxyisourate [5-hydroxyisouric acid]: CHEBI:18072; formula C5H4N4O4, charge 0; SMILES O=C1N=C2NC(=O)NC2(O)C(=O)N1
- H2O2 [hydrogen peroxide]: CHEBI:16240; formula H2O2, charge 0; SMILES OO
Reaction SMILES (left to right): O=C1NC(=O)C2=C(N1)NC(=O)N2.O=O.[H]O[H]>>O=C1/N=C2/NC(=O)NC2(O)C(=O)N1.[H]OO[H]
Status: approved, chemically balanced.

Enzymes curated in Swiss-Prot (33 proteins, 31 organisms):
- Aspergillus flavus: uaZ (Q00511; physiological direction left-to-right; experimental; PMID:1339455, PMID:17020862, PMID:25314114)
- Aspergillus nidulans (strain FGSC A4 / ATCC 38163 / CBS 112.46 / NRRL 194 / M139) (Emericella nidulans): uaZ (P33282; experimental; PMID:8226863)
- Danio rerio (Zebrafish) (Brachydanio rerio): uox (Q6DG85; experimental; PMID:27922051)
- Puccinia recondita f. sp. triseti: (P82858; experimental; PMID:11910495)
- Rattus norvegicus (Rat): Uox (P09118; experimental; PMID:1520291)
- Schizosaccharomyces pombe (strain 972 / ATCC 24843) (Fission yeast): SPCC1223.09 (O74409; experimental; PMID:4020341)
- Aedes aegypti (Yellowfever mosquito) (Culex aegypti): UO (Q17J02; by sequence model)
- Aotus trivirgatus (Three-striped night monkey) (Douroucouli): UOX (Q8MKJ2)
- Arabidopsis thaliana (Mouse-ear cress): At2g26230 (O04420)
- Arthrobacter globiformis: uox (D0VWQ1; curator inference)
- Bacillus sp. (strain TB-90): uao (Q45697)
- Bacillus subtilis (strain 168): pucL (O32141)
- Bos taurus (Bovine): UOX (Q3MHG7)
- Canavalia lineata (Beach bean) (Dolichos lineatus): (P34798); (P34799)
- Canis lupus familiaris (Dog) (Canis familiaris): UOX (Q5FZI9)
- Dictyostelium discoideum (Social amoeba): uox (Q54LT2)
- Drosophila melanogaster (Fruit fly): Uro (P16163; by similarity)
- Drosophila pseudoobscura pseudoobscura (Fruit fly): Uro (P22673; by similarity)
- Drosophila subobscura (Fruit fly): Uro (O44111; by similarity)
- Drosophila virilis (Fruit fly): Uro (P23194; by similarity)
- Glycine max (Soybean) (Glycine hispida): (O04104); (P04670)
- Halalkalicoccus jeotgali (strain DSM 18796 / CECT 7217 / JCM 14584 / KCTC 4019 / B3): HacjB3_16061 (D8JBB7)
- Haloferax volcanii (strain ATCC 29605 / DSM 3757 / JCM 8879 / NBRC 14742 / NCIMB 2012 / VKM B-1768 / DS2) (Halobacterium volcanii): HVO_B0300 (D4GPU7)
- Macaca fascicularis (Crab-eating macaque) (Cynomolgus monkey): UOX (Q8MHW6)
- Macaca mulatta (Rhesus macaque): UOX (Q8MKJ3)
- Mus musculus (Mouse): Uox (P25688)
- Oryctolagus cuniculus (Rabbit): UOX (P11645)
- Papio hamadryas (Hamadryas baboon): UOX (P25689)
- Phaseolus vulgaris (Kidney bean) (French bean): URIII (P53763)
- Sus scrofa (Pig): UOX (P16164)
- Williopsis jadinii (Torula yeast) (Cyberlindnera jadinii): (P78609)

Literature: PMID:11910495, PMID:9709003, PMID:2680763, PMID:18638417, PMID:4020341, PMID:18375516

Enzyme classification: EC 1.7.3.3, factor independent urate hydroxylase
Gene Ontology function: GO:0004846 urate oxidase activity
Cross-references: M-CSA M0118; MetaCyc URATE-OXIDASE-RXN; KEGG R02106
Rhea entry RHEA:21368.
